A tailoring enzyme of natural product biosynthesis.

Organism: Microbispora corallina
Cluster: microbisporicin A2 (MIBiG BGC0000529)
Cofactors: FAD
Auxiliary enzymes: MibS (Flavin reductase providing FADH2 supply for chlorination)

Reaction 1: halogenation. Flavin-dependent tryptophan-5-halogenase catalyzed halogenation reaction of deschloro-microbisporicin A2
  C=C1NC(=O)C(Cc2c[nH]c3ccccc23)NC(=O)C(NC(=O)/C(=C/C)NC(=O)C(N)C(C)C)CSCC(C(=O)NC2C(=O)N3CCCC3C(=O)NCC(=O)NC(C(=O)NC(C(=O)NC3CSCC4NC(=O)C(CC(N)=O)NC(=O)C(CSCC5NC(=O)C(Cc6ccccc6)NC(=O)C(CSC=CNC5=O)NC4=O)NC(=O)CNC(=O)CNC(=O)CNC(=O)C4C(O)C(O)CN4C3=O)C(C)O)CSC2C)NC(=O)C(CC(C)C)NC1=O => C=C1NC(=O)C(Cc2c[nH]c3ccc(Cl)cc23)NC(=O)C(NC(=O)C(=CC)NC(=O)C(N)C(C)C)CSCC(C(=O)NC2C(=O)N3CCCC3C(=O)NCC(=O)NC(C(=O)NC(C(=O)NC3CSCC4NC(=O)C(CC(N)=O)NC(=O)C(CSCC5NC(=O)C(Cc6ccccc6)NC(=O)C(CSC=CNC5=O)NC4=O)NC(=O)CNC(=O)CNC(=O)CNC(=O)C4C(O)C(O)CN4C3=O)C(C)O)CSC2C)NC(=O)C(CC(C)C)NC1=O (Chlorination of deschloro-microbisporicin A2, leading to mature product.)
  reaction SMARTS: [#6:1]=[#6:2]1-[#6:150](=[#8:151])-[#7:149]-[#6:144](-[#6:145]-[#6:146](-[#6:148])-[#6:147])-[#6:142](=[#8:143])-[#7:141]-[#6:38](-[#6:39](-[#7:41]-[#6:42]2-[#6:139](-[#6:140])-[#16:138]-[#6:137]-[#6:57](-[#6:58](-[#7:60]-[#6:61](-[#6:134](-[#8:136])-[#6:135])-[#6:62](-[#7:64]-[#6:65]3-[#6:132](=[#8:133])-[#7:131]4-[#6:126](-[#6:127](-[#6:129](-[#8:152])-[#6:130]-4)-[#8:128])-[#6:124](=[#8:125])-[#7:123]-[#6:122]-[#6:120](=[#8:121])-[#7:119]-[#6:118]-[#6:116](=[#8:117])-[#7:115]-[#6:114]-[#6:112](=[#8:113])-[#7:111]-[#6:81]4-[#6:82]-[#16:83]-[#6:84]-[#6:85]5-[#6:106](=[#8:107])-[#7:105]-[#6:104]=[#6:103]-[#16:102]-[#6:101]-[#6:100](-[#7:108]-[#6:109](=[#8:110])-[#6:69](-[#7:70]-[#6:71](-[#6:73](-[#7:78]-[#6:79]-4=[#8:80])-[#6:74]-[#6:75](=[#8:77])-[#7:76])=[#8:72])-[#6:68]-[#16:67]-[#6:66]-3)-[#6:98](=[#8:99])-[#7:97]-[#6:89](-[#6:90]-[#6:91]3:[#6:96]:[#6:95]:[#6:94]:[#6:93]:[#6:92]:3)-[#6:87](=[#8:88])-[#7:86]-5)=[#8:63])=[#8:59])-[#7:56]-[#6:54](=[#8:55])-[#6:53]-[#7:52]-[#6:50](=[#8:51])-[#6:49]3-[#7:45](-[#6:46]-[#6:47]-[#6:48]-3)-[#6:43]-2=[#8:44])=[#8:40])-[#6:37]-[#16:36]-[#6:35]-[#6:20](-[#7:21]-[#6:22](-[#6:24](-[#7:27]-[#6:28](-[#6:30](-[#6:32](-[#6:34])-[#6:33])-[#7:31])=[#8:29])=[#6:25]-[#6:26])=[#8:23])-[#6:18](=[#8:19])-[#7:17]-[#6:6](-[#6:7]-[#6:8]2:[#6:16]3:[#6:11](:[#6:12]:[#6:13]:[#6:14]:[#6:15]:3):[#7:10]:[#6:9]:2)-[#6:4](=[#8:5])-[#7:3]-1>>[#6:1]=[#6:2]1-[#6:150](=[#8:151])-[#7:149]-[#6:144](-[#6:145]-[#6:146](-[#6:148])-[#6:147])-[#6:142](=[#8:143])-[#7:141]-[#6:38](-[#6:39](-[#7:41]-[#6:42]2-[#6:139](-[#6:140])-[#16:138]-[#6:137]-[#6:57](-[#6:58](-[#7:60]-[#6:61](-[#6:134](-[#8:136])-[#6:135])-[#6:62](-[#7:64]-[#6:65]3-[#6:132](=[#8:133])-[#7:131]4-[#6:126](-[#6:127](-[#6:129](-[#8:152])-[#6:130]-4)-[#8:128])-[#6:124](=[#8:125])-[#7:123]-[#6:122]-[#6:120](=[#8:121])-[#7:119]-[#6:118]-[#6:116](=[#8:117])-[#7:115]-[#6:114]-[#6:112](=[#8:113])-[#7:111]-[#6:81]4-[#6:82]-[#16:83]-[#6:84]-[#6:85]5-[#6:106](=[#8:107])-[#7:105]-[#6:104]=[#6:103]-[#16:102]-[#6:101]-[#6:100](-[#7:108]-[#6:109](=[#8:110])-[#6:69](-[#7:70]-[#6:71](-[#6:73](-[#7:78]-[#6:79]-4=[#8:80])-[#6:74]-[#6:75](=[#8:77])-[#7:76])=[#8:72])-[#6:68]-[#16:67]-[#6:66]-3)-[#6:98](=[#8:99])-[#7:97]-[#6:89](-[#6:90]-[#6:91]3:[#6:96]:[#6:95]:[#6:94]:[#6:93]:[#6:92]:3)-[#6:87](=[#8:88])-[#7:86]-5)=[#8:63])=[#8:59])-[#7:56]-[#6:54](=[#8:55])-[#6:53]-[#7:52]-[#6:50](=[#8:51])-[#6:49]3-[#7:45](-[#6:46]-[#6:47]-[#6:48]-3)-[#6:43]-2=[#8:44])=[#8:40])-[#6:37]-[#16:36]-[#6:35]-[#6:20](-[#7:21]-[#6:22](-[#6:24](-[#7:27]-[#6:28](-[#6:30](-[#6:32](-[#6:33])-[#6:34])-[#7:31])=[#8:29])=[#6:25]-[#6:26])=[#8:23])-[#6:18](=[#8:19])-[#7:17]-[#6:6](-[#6:7]-[#6:8]2:[#6:16]3:[#6:11](:[#6:12]:[#6:13]:[#6:14](-[Cl]):[#6:15]:3):[#7:10]:[#6:9]:2)-[#6:4](=[#8:5])-[#7:3]-1
  evidence: Heterologous expression; doi:10.1021/acschembio.6b01031

References: doi:10.1021/acschembio.6b01031

The enzyme is MibH, Flavin-dependent halogenase (MITE MITE0000054; uniprot E2IHC5, genpept ADK32563.1).